Pathway figure: Schematic overview of the 13R-MO synthesis pathway in S
Paper: High-titer production of 13R-manoyl oxide in metabolically engineered Saccharomyces cerevisiae. Chuanbo Zhang, et al. Microb Cell Fact. 2019;18:73. PMC6480505, F1
Automatic matches of the figure's words to Homo sapiens gene names (unchecked): HMGB2, ID2, MSX2

Caption: Schematic overview of the 13R-MO synthesis pathway in S. cerevisiae. Heterologous genes are marked in purple, native MVA pathway genes are marked in orange, overexpressed genes are marked in red are, and ERG9 was downregulated as shown in kermesinus. The Bts1p and Erg20F96Cp fusion protein is indicated in green. Acetyl-CoA acetyl coenzyme A, HMG-CoA 3-hydroxy-3-methylglutaryl-CoA, tHMG1 truncated HMG-CoA reductase gene, IPP isopentenyl pyrophosphate, DMAPP dimethylallyl pyrophosphate, ERG20 farnesyl diphosphate synthetase gene, FPP farnesyl diphosphate synthetase, FOH farnesol, ERG9 squalene synthetase gene, GGPP geranylgeranyl diphosphate, GGOH geranylgeraniol
